Protoporphyrin-IX biosynthesis in Escherichia coli O17:K52:H18 (strain UMN026 / ExPEC)

Class: Porphyrin-containing compound metabolism

Sub-pathway: 5-aminolevulinate from L-glutamyl-tRNA(Glu)
Step 1 of 2: Glutamyl-tRNA reductase, gene hemA (ECUMN_1507), UniProt B7N421, EC 1.2.1.70
  (S)-4-amino-5-oxopentanoate + tRNA(Glu) + NADP(+) = L-glutamyl-tRNA(Glu) + NADPH + H(+) [RHEA:12344]
  Evidence for the pathway: by sequence model
Step 2 of 2: Glutamate-1-semialdehyde 2,1-aminomutase, gene hemL (ECUMN_0151), UniProt B7N823, EC 5.4.3.8
  (S)-4-amino-5-oxopentanoate = 5-aminolevulinate [RHEA:14265]
  Cofactors: pyridoxal 5'-phosphate
  Location: Cytoplasm
  Evidence for the pathway: by sequence model

Sub-pathway: coproporphyrinogen-III from 5-aminolevulinate
Step 2 of 4: Porphobilinogen deaminase, gene hemC (ECUMN_4329), UniProt B7NFA7, EC 2.5.1.61
  4 porphobilinogen + H2O = hydroxymethylbilane + 4 NH4(+) [RHEA:13185]
  Cofactors: dipyrromethane
  Evidence for the pathway: by sequence model
Step 4 of 4: Uroporphyrinogen decarboxylase, gene hemE (ECUMN_4521), UniProt B7NFT8, EC 4.1.1.37
  uroporphyrinogen III + 4 H(+) = coproporphyrinogen III + 4 CO2 [RHEA:19865]
  Location: Cytoplasm
  Function: Catalyzes the decarboxylation of four acetate groups of uroporphyrinogen-III to yield coproporphyrinogen-III.
  Evidence for the pathway: by sequence model

Sub-pathway: protoporphyrinogen-IX from coproporphyrinogen-III (O2 route)
Step 1 of 1: Oxygen-dependent coproporphyrinogen-III oxidase, gene hemF (ECUMN_2757), UniProt B7N626, EC 1.3.3.3
  coproporphyrinogen III + O2 + 2 H(+) = protoporphyrinogen IX + 2 CO2 + 2 H2O [RHEA:18257]
  Cofactors: Mn(2+)
  Location: Cytoplasm
  Evidence for the pathway: by sequence model
